# Stard8, StAR-related lipid transfer (START) domain containing 8 (Rattus norvegicus)

Lipid-related gene in the LIPID MAPS Proteome Database (LMP013346). Gene ID 312113. UniProt D4A5B9.

Synonyms: RGD1560770;
Alternate names: stAR-related lipid transfer protein 8; START domain containing 8;
Map Location: Xq31
Similarity: Contains START domain
Reactome pathways: Rho GTPase cycle; Signaling by Rho GTPases; Signal Transduction
GO function: lipid binding (IEA)
GO process: signal transduction (IEA)
GO component: intracellular (IEA)
Domains: Rho GTPase activation protein; Rho GTPase-activating protein domain; START-like domain; START_lipid-bd_dom